Pathway figure: Mechanism of non-canonical Wnt signaling pathways
Paper: Wnt/β-catenin mediated signaling pathways in cancer: recent advances, and applications in cancer therapy. Xiuzhu Wu, et al. Mol Cancer. 2025;24(NA). PMC12150590, F2
Possible Homo sapiens genes, matched automatically to the figure's text: APC, CTNNB1, NLK, CDC42, RHOA, JUN

Caption: The mechanism of non-canonical Wnt signaling pathways. The mechanism of non-canonical Wnt/β-catenin pathway under normal physiological condition, involves the non-canonical Wnt signaling. The Wnt/Ca2+ pathway is initiated by the interaction between Wnt5a and frizzled (Fzd), leading to increased Ca2+ mobilization through the activation of protein kinase G (PKG) and inhibition of phospholipase C (PLC). This rise in Ca2+ signaling subsequently activates two Ca2+-sensitive enzymes: Ca2+/calmodulin-dependent protein kinase II (CamKII) and protein kinase C (PKC). CamKII can stimulate the TAK1-NLK pathway and modulate canonical Wnt signaling, while PKC influences the morphology of the F-actin cytoskeleton. Elevated Ca2+ levels can also activate the calcineurin/NFAT pathway, resulting in the activation of NF-κB. Additionally, the Wnt/planar cell polarity (PCP) pathway is initiated by the binding of a non-canonical Wnt ligand to Fzd, leading to the activation of downstream rho-associated protein kinase (ROCK). This activation affects the cytoskeleton by promoting actomyosin contractility and protrusion collapse. Furthermore, the downstream JNK/JUN pathway can be activated to modulate actin cytoskeleton organization
